Organism: Homo sapiens
Source: DisGeNet, disease

Members (17):
AFG3L2, ATN1, CERS1, CHD2, CLN6, EPM2A, GOSR2, KCNC1, LMNB2, NEU1, NHLRC1, PRDM8, PRNP, SACS, SERPINI1, TBC1D24, TSC1

Category: Atypical Inclusion-Body Disease